Lipid transport activity of OSBP: 25-hydroxycholesterol (Human)
Organism: Homo sapiens
Type: Gene Ontology causal activity model
Gene products: OSBP

Activities:
1. lipid transfer activity, enabled by OSBP [PMID 24209621]
   1-phosphatidyl-1D-myo-inositol 4-phosphate(3-) (located in trans-Golgi network membrane) + 25-hydroxycholesterol (located in endoplasmic reticulum membrane) => 1-phosphatidyl-1D-myo-inositol 4-phosphate(3-) (located in endoplasmic reticulum membrane) + 25-hydroxycholesterol (located in trans-Golgi network membrane) [PMID 24209621]
   occurs in: endoplasmic reticulum-trans-Golgi network membrane contact site [PMID 24209621]
   part of: lipid transport [PMID 24209621]